Thiamine diphosphate biosynthesis in Escherichia coli O45:K1 (strain S88 / ExPEC)

Class: Cofactor biosynthesis

Member: Phosphomethylpyrimidine synthase, gene thiC (ECS88_4455), UniProt B7MIY0, EC 4.1.99.17
  5-amino-1-(5-phospho-beta-D-ribosyl)imidazole + S-adenosyl-L-methionine = 4-amino-2-methyl-5-(phosphooxymethyl)pyrimidine + CO + 5'-deoxyadenosine + formate + L-methionine + 3 H(+) [RHEA:24840]
  Cofactors: [4Fe-4S] cluster
  Function: Catalyzes the synthesis of the hydroxymethylpyrimidine phosphate (HMP-P) moiety of thiamine from aminoimidazole ribotide (AIR) in a radical S-adenosyl-L-methionine (SAM)-dependent reaction.
  Evidence for the pathway: by sequence model
Member: Thiazole synthase, gene thiG (ECS88_4451), UniProt B7MIX6, EC 2.8.1.10
  [ThiS sulfur-carrier protein]-C-terminal-Gly-aminoethanethioate + 2-iminoacetate + 1-deoxy-D-xylulose 5-phosphate = [ThiS sulfur-carrier protein]-C-terminal Gly-Gly + 2-[(2R,5Z)-2-carboxy-4-methylthiazol-5(2H)-ylidene]ethyl phosphate + 2 H2O + H(+) [RHEA:26297]
  Location: Cytoplasm
  Function: Catalyzes the rearrangement of 1-deoxy-D-xylulose 5-phosphate (DXP) to produce the thiazole phosphate moiety of thiamine. Sulfur is provided by the thiocarboxylate moiety of the carrier protein ThiS. In vitro, sulfur can be provided by H(2)S.
  Evidence for the pathway: by sequence model
Member: tRNA sulfurtransferase, gene thiI (ECS88_0419), UniProt B7MD81, EC 2.8.1.4
  [ThiI sulfur-carrier protein]-S-sulfanyl-L-cysteine + a uridine in tRNA + 2 reduced [2Fe-2S]-[ferredoxin] + ATP + H(+) = [ThiI sulfur-carrier protein]-L-cysteine + a 4-thiouridine in tRNA + 2 oxidized [2Fe-2S]-[ferredoxin] + AMP + diphosphate [RHEA:24176]
  [ThiS sulfur-carrier protein]-C-terminal Gly-Gly-AMP + S-sulfanyl-L-cysteinyl-[cysteine desulfurase] + AH2 = [ThiS sulfur-carrier protein]-C-terminal-Gly-aminoethanethioate + L-cysteinyl-[cysteine desulfurase] + A + AMP + 2 H(+) [RHEA:43340]
  Location: Cytoplasm
  Evidence for the pathway: by sequence model

Sub-pathway: 4-methyl-5-(2-phosphoethyl)-thiazole from 5-(2-hydroxyethyl)-4-methylthiazole
Step 1 of 1: Hydroxyethylthiazole kinase, gene thiM (ECS88_2246), UniProt B7MEF9, EC 2.7.1.50
  5-(2-hydroxyethyl)-4-methylthiazole + ATP = 4-methyl-5-(2-phosphooxyethyl)-thiazole + ADP + H(+) [RHEA:24212]
  Cofactors: Mg(2+)
  Function: Catalyzes the phosphorylation of the hydroxyl group of 4-methyl-5-beta-hydroxyethylthiazole (THZ).
  Evidence for the pathway: by sequence model

Sub-pathway: thiamine phosphate from thiamine
Step 1 of 1: Thiamine kinase, gene thiK (ECS88_1120), UniProt B7MJ93, EC 2.7.1.89
  thiamine + ATP => thiamine phosphate + ADP + H(+) [RHEA:12012]
  Function: Catalyzes the ATP-dependent phosphorylation of thiamine to thiamine phosphate. Is involved in thiamine salvage.
  Evidence for the pathway: by sequence model
